UCHL5: pathway-derived functional interactions
Reactome functional interaction network. Organism: Homo sapiens.

- UCHL5 is acted on by [expression control] TAF1.
- UCHL5 is functionally linked, without direction, to [same complex, shared input] ACTB, ACTL6A, ACTR5, ACTR8, ADRM1, INO80, INO80B, INO80C, INO80D, INO80E, MCRS1, NFRKB, PSMA1, PSMA2, PSMA3, PSMA4, PSMA5, PSMA6, PSMA7, PSMB1, PSMB2, PSMB3, PSMB4, PSMB5, PSMB6, PSMB7, PSMC1, PSMC2, PSMC3, PSMC4, PSMC5, PSMC6, PSMD1, PSMD11, PSMD12, PSMD13, PSMD14, PSMD2, PSMD3, PSMD6, PSMD7, PSMD8, RPS27A, RUVBL1, SEM1, SMAD7, TFPT, TGFB1, TGFBR1, TGFBR2, UBA52, UBB, UBC, YY1.